SGV1 (SGD:S000006365)
GO-CAM causal activity model. Organism: Saccharomyces cerevisiae S288C.

Annotated activities:
- SGV1 has RNA polymerase II CTD heptapeptide repeat kinase activity [direct assay: PMID 11390638]
- SGV1 has cyclin-dependent protein serine/threonine kinase activity [direct assay: PMID 10982824]
- SGV1 acts in positive regulation of transcription elongation by RNA polymerase II [genetic interaction: PMID 12972617]
- SGV1 acts in transcription elongation by RNA polymerase II [mutant phenotype: PMID 10982824]
Other statements:
- SGV1 (located in nucleus) [direct assay: PMID 14749387]
- SGV1 (part of cyclin-dependent protein kinase holoenzyme complex) [physical interaction: PMID 10982824]